Collagen alpha-3 (VI) chains and endotrophin function in tumor progression and cisplatin resistance
The Biological Role of the Collagen Alpha-3 (VI) Chain and Its Cleaved C5 Domain Fragment Endotrophin in Cancer. Jingya Wang, et al. Onco Targets Ther. 2020;13:5779-5793. PMC7319802, F3

Schematic diagram of collagen alpha-3 (VI) chains and endotrophin function in tumor progression and cisplatin resistance. The collagen alpha-3 (VI) chain C5 domain fragment endotrophin regulates tumor EMT and fibrosis through a TGF-β-dependent pathway. Endotrophin can also promote tumor inflammation through the recruitment of macrophages and enhances the expression level of inflammatory cytokines, such as IL6 and TNF-α, or through the recruitment of endothelial cells into the tumor microenvironment to promote tumor angiogenesis and increase the expression level of angiogenesis markers, such as CD31, VEGFR2, and HIF1α. It is not clear whether the effect of collagen alpha-3 (VI) chain on tumor behavior is by affecting the collagen VI structure stability, either by affecting the signal transduction ability of collagen VI molecules, or both. In terms of drug resistance, endotrophin can induce tumor cells to resist cisplatin through the TGF-β-EMT pathway, and treatment with endotrophin mAb or TZDs can block this process by downregulating endotrophin levels and eventually give rise to increased cisplatin sensitivity. Additionally, COL6A3 is highly expressed in densely growing mouse embryonic fibroblasts (MEFs) and promotes the 3D growth of MEFs by suppressing the Hippo signaling pathway and promoting the Wnt signaling pathway.Abbreviations: TGF-β, transforming growth factor beta; EMT, epithelial–mesenchymal transition; IL-6, interleukin 6; TNF-α, tumor necrosis factor alpha; CD-31, cluster of differentiation 31; VEGFR2, vascular endothelial growth factor receptor 2; HIF1α, hypoxia-inducible factor 1α; ETP, endotrophin; mAb, monoclonal antibodies; TZDs, thiazolidinediones.
